Interconnectivity between prioritized high confidence transcription factors
Identifying a causal link between prolactin signaling pathways and COVID-19 vaccine-induced menstrual changes. Rima Hajjo, et al. NPJ Vaccines. 2023;8:129. PMC10474200, F4

a Direct interactions network of five higher confidence causal transcription factors. b Direct interactions network of five higher confidence causal transcription factors in addition to prolactin (PRL). c Direct interactions network of 33 causal upstream regulators that are known biomarkers for menstrual disturbances. d Direct interactions network of 33 causal upstream regulators that are known biomarkers for menstrual disturbances, in addition to prioritized 5 topological genes and PRL. Thick edges correspond to confidence score 0.70 (i.e., high confidence score), while the thin edge corresponds to a confidence level 0.50 (i.e., low confidence score). Nodes are color-coded using a split pie chart coloring scheme indicating pathway/gene set contribution to each node from the top 5 most enriched pathways/gene lists. FDR values represent he significance of the predicted pathway. Generated based on STRING data on 27 September 2022.

Candidate Homo sapiens genes, from OCR of the figure and alias matching: IGFBP2, PHF19, STAT2, PGR, EZH2, RELA, IRF1, RHOU, IRF3, BIRC3, CXCR4, CTSW, GAK, TEK, MFN2, PSME2, ADM, STAT4, TNF, DLK2, AXL, MIF, RPS3, PRL, ARHGDIB, LIF
